Relations of Homo sapiens 5beta-cholestane-3alpha,7alpha-diol in Recon X, through Pathway Commons
Pathway Commons derived these pairs by rule from the database's reactions. Any PMIDs belong to those reactions, and may not test the pair.

5beta-cholestane-3alpha,7alpha-diol is produced from 7alpha-hydroxy-5beta-cholestan-3-one [PMID 1554355, 1591235, 3459552, 11158055, 12543708]; 7alpha-hydroxycholest-4-en-3-one [PMID 11454857].
5beta-cholestane-3alpha,7alpha-diol is used to produce 5beta-cholestane-3alpha,7alpha,26-triol [PMID 1708392, 2019602, 9660774]; 7alpha-hydroxy-5beta-cholestan-3-one [PMID 1554355, 1591235, 3459552]; 7alpha-hydroxycholest-4-en-3-one [PMID 11454857].